# Prolinemia Type II (SMP0000208, PW000087)

Organism: Homo sapiens
Category: Metabolite Pathway / Disease

## Description
Prolinemia Type II is caused by mutation in the pyrroline-5-carboxylate dehydrogenase gene (P5CDH) mitochondrial matrix NAD-dependent dehydrogenase. This dehydrogenase is a catalyst for converting pyrroline-5-carboxylate to glutamate in the proline degradation pathway. An enzyme defect causes accumulation of glycine, hydroxyproline and proline in the urine, ornithine in the serum and proline in plasma. Symptoms include mental retardation, acute and chronic renal failure, and seizures.

## Reactions and transport
1. Carbon dioxide + 2 Adenosine triphosphate + Ammonia + Water => Carbamoyl phosphate + Phosphoric acid + 2 Adenosine diphosphate; enzyme: Carbamoyl-phosphate synthase [ammonia], mitochondrial (CPS1); EC 6.3.4.16; in Mitochondrion
2. Carbamoyl phosphate + Ornithine => Citrulline + Phosphate; enzyme: Ornithine carbamoyltransferase, mitochondrial (OTC); EC 2.1.3.3; in Mitochondrial Matrix
3. Transport: 0 Citrulline [Mitochondrial Matrix] + Ornithine [Cytoplasm] => 0 Citrulline [Cytoplasm] + Ornithine [Mitochondrial Matrix]; transporter: Mitochondrial ornithine transporter 1 (SLC25A15)
4. L-Aspartic acid + Citrulline + Adenosine triphosphate => Adenosine monophosphate + Argininosuccinic acid + Pyrophosphate; enzyme: Argininosuccinate synthase (ASS1); EC 6.3.4.5; in Cytoplasm
5. 2 Argininosuccinic acid => Fumaric acid + L-Arginine; enzyme: Argininosuccinate lyase (ASL); EC 4.3.2.1; in Cytoplasm
6. L-Arginine + Water => Ornithine + Urea; enzyme: Arginase-1 (ARG1); EC 3.5.3.1; in Cytoplasm
7. 4 Oxygen + 2 L-Arginine + 3 NADPH => 2 Nitric oxide + 3 NADP + 2 N(omega)-Hydroxyarginine + 4 Water; enzyme: Nitric-oxide synthase, brain (NOS1); EC 1.14.13.39; in Cell Membrane
8. Glycine + L-Arginine <=> Guanidoacetic acid + Ornithine; enzyme: Glycine amidinotransferase, mitochondrial (GATM); EC 2.1.4.1; in Mitochondrial Matrix
9. Guanidoacetic acid + S-Adenosylmethionine => Creatine + S-Adenosylhomocysteine; enzyme: Guanidinoacetate N-methyltransferase (GAMT); EC 2.1.1.2; in Cytoplasm
10. Creatine + Adenosine triphosphate => Phosphocreatine + Adenosine diphosphate; enzyme: Creatine kinase B-type (CKB); EC 2.7.3.2; in Cytoplasm
11. L-Arginine + tRNA(Arg) + Adenosine triphosphate => Adenosine monophosphate + Pyrophosphate + L-Arginyl-tRNA(Arg); enzyme: Probable arginine--tRNA ligase, mitochondrial (RARS2); EC 6.1.1.19; in Mitochondrial Matrix
12. Oxoglutaric acid + Ornithine <=> L-Glutamic γ-semialdehyde + L-Glutamic acid; enzyme: Ornithine aminotransferase, mitochondrial (OAT); EC 2.6.1.13; in Mitochondrial Matrix
13. Water + L-Glutamic acid + NAD => Ammonia + Oxoglutaric acid + NADH; enzyme: Glutamate dehydrogenase 1, mitochondrial (GLUD1); EC 1.4.1.3; in Mitochondrial Matrix
14. L-Glutamic γ-semialdehyde + Water + NAD => L-Glutamic acid + NADH + Hydrogen Ion; enzyme: Delta-1-pyrroline-5-carboxylate dehydrogenase, mitochondrial (ALDH4A1); EC 1.2.1.88; in Mitochondrial Matrix
15. L-Glutamic γ-semialdehyde <=> 1-Pyrroline-5-carboxylic acid; spontaneous; in Mitochondrial Matrix
16. 2 Water + 1-Pyrroline-5-carboxylic acid + NAD <=> L-Glutamic acid + NADH; enzyme: Delta-1-pyrroline-5-carboxylate dehydrogenase, mitochondrial (ALDH4A1); EC 1.2.1.88; in Mitochondrial Matrix
17. 1-Pyrroline-5-carboxylic acid <=> L-Proline; enzyme: Proline dehydrogenase 1, mitochondrial (PRODH); EC 1.5.5.2; in Mitochondrial Matrix
18. L-Proline => D-Proline; in Cytosol
19. D-Proline + Water + Oxygen => 1-Pyrroline-2-carboxylic acid + Hydrogen peroxide + Ammonia; enzyme: D-amino-acid oxidase (DAO); EC 1.4.3.3; in Lysosome
20. Adenosine triphosphate + tRNA(Pro) + L-Proline => Adenosine monophosphate + L-Prolyl-tRNA(Pro) + Pyrophosphate; enzyme: Bifunctional glutamate/proline--tRNA ligase (EPRS1); EC 6.1.1.17; in Cytoplasm
21. L-Proline + NAD => 1-Pyrroline-5-carboxylic acid + NADH; enzyme: Pyrroline-5-carboxylate reductase 2 (PYCR2); EC 1.5.1.2; in Cytoplasm
22. Oxygen + Oxoglutaric acid + L-Proline => 4-Hydroxyproline + Carbon dioxide + Succinic acid; enzyme: Prolyl 4-hydroxylase (P4HA3); EC 1.14.11.2; in Cytoplasm
23. Water + 4-Hydroxyproline + Oxygen => 1-Pyrroline-4-hydroxy-2-carboxylate + Hydrogen peroxide + Ammonia; enzyme: D-amino-acid oxidase (DAO); EC 1.4.3.3; in Lysosome
24. 4-Hydroxyproline <=> Pyrroline hydroxycarboxylic acid; enzyme: Proline dehydrogenase 1, mitochondrial (PRODH); EC 1.5.5.2; in Mitochondrial Matrix
25. NAD + Water + Pyrroline hydroxycarboxylic acid => 4-Hydroxy-L-glutamic acid + NADPH; enzyme: Delta-1-pyrroline-5-carboxylate dehydrogenase, mitochondrial (ALDH4A1); EC 1.2.1.88; in Mitochondrion
26. Oxalacetic acid + 4-Hydroxy-L-glutamic acid => L-Aspartic acid + 4-Hydroxy-2-oxoglutaric acid; enzyme: Aspartate aminotransferase, cytoplasmic (GOT1); in Cytosol
27. 4-Hydroxy-L-glutamic acid <=> L-4-Hydroxyglutamate semialdehyde; enzyme: Proline dehydrogenase 1, mitochondrial (PRODH); EC 1.5.5.2; in Mitochondrion
28. NAD + 4-Hydroxy-L-glutamic acid + Water => NADPH + L-4-Hydroxyglutamate semialdehyde; enzyme: Delta-1-pyrroline-5-carboxylate dehydrogenase, mitochondrial (ALDH4A1); EC 1.2.1.88; in Mitochondrion
29. Pyrroline hydroxycarboxylic acid <=> L-4-Hydroxyglutamate semialdehyde; spontaneous; in Mitochondrion
30. 4-Hydroxyproline + NAD => NADH + Pyrroline hydroxycarboxylic acid; enzyme: Pyrroline-5-carboxylate reductase 2 (PYCR2); EC 1.5.1.2; in Cytoplasm

## Linked pathways
D-Arginine and D-Ornithine Metabolism (SMP0000036) via Ornithine, L-Arginine; Alanine Metabolism (SMP0000055) via L-Aspartic acid; Citric Acid Cycle (SMP0000057) via Fumaric acid

## Proteins
Delta-1-pyrroline-5-carboxylate dehydrogenase, mitochondrial (ALDH4A1, P30038); Ornithine aminotransferase, mitochondrial (OAT, P04181); Carbamoyl-phosphate synthase [ammonia], mitochondrial (CPS1, P31327); Probable arginine--tRNA ligase, mitochondrial (RARS2, Q5T160); Proline dehydrogenase 1, mitochondrial (PRODH, O43272); Bifunctional glutamate/proline--tRNA ligase (EPRS1, P07814); Prolyl 4-hydroxylase subunit alpha-3 (P4HA3, Q7Z4N8); Aspartate aminotransferase, cytoplasmic (GOT1, P17174); Pyrroline-5-carboxylate reductase 2 (PYCR2, Q96C36); Arginase-1 (ARG1, P05089); Argininosuccinate lyase (ASL, P04424); Glycine amidinotransferase, mitochondrial (GATM, P50440); Creatine kinase B-type (CKB, P12277); D-amino-acid oxidase (DAO, P14920); Argininosuccinate synthase (ASS1, P00966); Mitochondrial ornithine transporter 1 (SLC25A15, Q9Y619); Nitric oxide synthase, brain (NOS1, P29475); Ornithine carbamoyltransferase, mitochondrial (OTC, P00480); Guanidinoacetate N-methyltransferase (GAMT, Q14353); Glutamate dehydrogenase 1, mitochondrial (GLUD1, P00367)

## Metabolites
1-Pyrroline-2-carboxylic acid; 1-Pyrroline-4-hydroxy-2-carboxylate; 1-Pyrroline-5-carboxylic acid; 4-Hydroxy-2-oxoglutaric acid; 4-Hydroxy-L-glutamic acid; 4-Hydroxyproline; Adenosine diphosphate; Adenosine monophosphate; Adenosine triphosphate; Ammonia; Argininosuccinic acid; Carbamoyl phosphate; Carbon dioxide; Citrulline; Creatine; D-Proline; Fumaric acid; Glycine; Guanidoacetic acid; Hydrogen Ion; Hydrogen peroxide; L-4-Hydroxyglutamate semialdehyde; L-Arginine; L-Aspartic acid; L-Glutamic acid; L-Glutamic γ-semialdehyde; L-Proline; N(omega)-Hydroxyarginine; NAD; NADH; NADP; NADPH; Nitric oxide; Ornithine; Oxalacetic acid; Oxoglutaric acid; Oxygen; Phosphate; Phosphocreatine; Phosphoric acid; Pyrophosphate; Pyrroline hydroxycarboxylic acid; S-Adenosylhomocysteine; S-Adenosylmethionine; Succinic acid; Urea; Water

## References
PMID 4972625, PMID 9700195, PMID 5815222, PMID 4369405, PMID 24931297, PMID 19030957, PMID 9806879, PMID 6194510, PMID 6321498, PMID 11941481, PMID 3391281, PMID 3463959, PMID 2644168, PMID 9711878, PMID 12955727, PMID 11474210, PMID 3426581, PMID 3377777, PMID 3399399, PMID 3456579, PMID 3816496, PMID 2507357, PMID 8621661